Organism: Oceanobacillus iheyensis (strain DSM 14371 / CIP 107618 / JCM 11309 / KCTC 3954 / HTE831)

Member: Pyridoxal 5'-phosphate synthase subunit PdxS, gene pdxS (OB2687), UniProt Q8EN03, EC 4.3.3.6
  aldehydo-D-ribose 5-phosphate + D-glyceraldehyde 3-phosphate + L-glutamine = pyridoxal 5'-phosphate + L-glutamate + phosphate + 3 H2O + H(+) [RHEA:31507]
  Function: Catalyzes the formation of pyridoxal 5'-phosphate from ribose 5-phosphate (RBP), glyceraldehyde 3-phosphate (G3P) and ammonia. The ammonia is provided by the PdxT subunit. Can also use ribulose 5-phosphate and dihydroxyacetone phosphate as substrates, resulting from enzyme-catalyzed isomerization of RBP and G3P, respectively.
  Evidence for the pathway: by sequence model
Member: Pyridoxal 5'-phosphate synthase subunit PdxT, gene pdxT (OB2686), UniProt Q8EN04, EC 4.3.3.6, 3.5.1.2
  aldehydo-D-ribose 5-phosphate + D-glyceraldehyde 3-phosphate + L-glutamine = pyridoxal 5'-phosphate + L-glutamate + phosphate + 3 H2O + H(+) [RHEA:31507]
  L-glutamine + H2O = L-glutamate + NH4(+) [RHEA:15889]
  Evidence for the pathway: by sequence model

Pathway: pyridoxal 5'-phosphate biosynthesis (cofactor biosynthesis) in Oceanobacillus iheyensis (strain DSM 14371 / CIP 107618 / JCM 11309 / KCTC 3954 / HTE831).
